Organism: Aspergillus novofumigatus (strain IBT 16806)

Member: Atrochrysone carboxylic acid synthase nsrB, gene nsrB, UniProt A0A2I1C3X5, EC 2.3.1.-
  holo-[ACP] + 8 malonyl-CoA + 8 H(+) => (3R)-atrochrysone 2-carbonyl-[ACP] + 8 CO2 + 8 CoA + 2 H2O [RHEA:64232] PMID:32105084
  Function: Atrochrysone carboxylic acid synthase; part of the gene cluster that mediates the biosynthesis of the tetrahydroxanthone dimer neosartorin, which exhibits antibacterial activity (PubMed:30394754, PubMed:32105084, PubMed:33891392). The two different monomeric units appear to be synthesized by the same set of enzymes, among which the Baeyer-Villiger monooxygenase nsrF is the key enzyme for the divergence of the biosynthetic routes (PubMed:32105084). The pathway begins with the synthesis of atrochrysone thioester by the polyketide synthase nsrB (PubMed:32105084). The atrochrysone carboxyl ACP thioesterase nsrC then breaks the thioester bond and releases the atrochrysone carboxylic acid from AacuL (PubMed:32105084). Atrochrysone carboxylic acid is decarboxylated by the decarboxylase nsrE, and oxidized by the anthrone oxygenase nsrD to yield emodin (PubMed:32105084). Emodin is then reduced to emodin hydroquinone by the oxidoreductase nsrR (PubMed:32105084). A-ring reduction by the short chain dehydrogenase nsrJ, dehydration by the scytalone dehydratase-like protein nsrI and probable spontaneous re-oxidation, results in overall deoxygenation to chrysophanol (PubMed:32105084). The Baeyer-Villiger monooxygenase nsrF accepts chrysophanol as a substrate to insert one oxygen atom at two different positions to yield the precursors of both monomric units (PubMed:30394754, PubMed:32105084, PubMed:33891392). NsrF is promiscuous/flexible in interacting with the 2 (non methylated and methylated) aromatic rings of chrysophanol, thus diverging the biosynthetic pathway at this point (PubMed:30394754, PubMed:32105084, PubMed:33891392). After the hydrolysis of the lactones, methylesterification by the methyltransferase nsrG yields respectively moniliphenone and 2,2',6'-trihydroxy-4-methyl-6-methoxya-cyldiphenylmethanone (PubMed:30394754, PubMed:32105084). The next steps are the hydroxylation by the FAD-dependent monooxygenase nsrK, followed by isomerization by the monooxygenase nsrQ (PubMed:32105084). The short chain dehydrogenase/reductase nsrO then catalyzes the C-5 ketoreduction to give the xanthone skeleton of blennolide C and 5-acetylblennolide A (PubMed:32105084). The acetyltransferase nsrL has a strict substrate specificity and uses only blennolide A but not blennolide C to yield 5-acetylblennolide A as the single-acetylated product (PubMed:30394754). In the final step of the biosynthesis, the heterodimerization of the 2 xanthones, blennolide C and 5-acetylblennolide A, is catalyzed by the cytochrome P450 monooxygenase nsrP (PubMed:30394754). NsrP can utilize at least three different xanthones as its substrates to perform the dimerization reaction (PubMed:30394754).
  Evidence for the pathway: experimental (PMID:30394754, PMID:32105084)
Member: Atrochrysone carboxyl ACP thioesterase nsrC, gene nsrC, UniProt A0A2I1C3U0, EC 3.1.2.-
  (3R)-atrochrysone 2-carbonyl-[ACP] + H2O => (3R)-atrochrysone 2-carboxylate + holo-[ACP] + H(+) [RHEA:64236] PMID:32105084
  Cofactors: Zn(2+)
  Function: Atrochrysone carboxyl ACP thioesterase; part of the gene cluster that mediates the biosynthesis of the tetrahydroxanthone dimer neosartorin, which exhibits antibacterial activity (PubMed:30394754, PubMed:32105084, PubMed:33891392). The two different monomeric units appear to be synthesized by the same set of enzymes, among which the Baeyer-Villiger monooxygenase nsrF is the key enzyme for the divergence of the biosynthetic routes (PubMed:32105084). The pathway begins with the synthesis of atrochrysone thioester by the polyketide synthase nsrB (PubMed:32105084). The atrochrysone carboxyl ACP thioesterase nsrC then breaks the thioester bond and releases the atrochrysone carboxylic acid from AacuL (PubMed:32105084). Atrochrysone carboxylic acid is decarboxylated by the decarboxylase nsrE, and oxidized by the anthrone oxygenase nsrD to yield emodin (PubMed:32105084). Emodin is then reduced to emodin hydroquinone by the oxidoreductase nsrR (PubMed:32105084). A-ring reduction by the short chain dehydrogenase nsrJ, dehydration by the scytalone dehydratase-like protein nsrI and probable spontaneous re-oxidation, results in overall deoxygenation to chrysophanol (PubMed:32105084). The Baeyer-Villiger monooxygenase nsrF accepts chrysophanol as a substrate to insert one oxygen atom at two different positions to yield the precursors of both monomric units (PubMed:30394754, PubMed:32105084, PubMed:33891392). NsrF is promiscuous/flexible in interacting with the 2 (non methylated and methylated) aromatic rings of chrysophanol, thus diverging the biosynthetic pathway at this point (PubMed:30394754, PubMed:32105084, PubMed:33891392). After the hydrolysis of the lactones, methylesterification by the methyltransferase nsrG yields respectively moniliphenone and 2,2',6'-trihydroxy-4-methyl-6-methoxya-cyldiphenylmethanone (PubMed:30394754, PubMed:32105084). The next steps are the hydroxylation by the FAD-dependent monooxygenase nsrK, followed by isomerization by the monooxygenase nsrQ (PubMed:32105084). The short chain dehydrogenase/reductase nsrO then catalyzes the C-5 ketoreduction to give the xanthone skeleton of blennolide C and 5-acetylblennolide A (PubMed:32105084). The acetyltransferase nsrL has a strict substrate specificity and uses only blennolide A but not blennolide C to yield 5-acetylblennolide A as the single-acetylated product (PubMed:30394754). In the final step of the biosynthesis, the heterodimerization of the 2 xanthones, blennolide C and 5-acetylblennolide A, is catalyzed by the cytochrome P450 monooxygenase nsrP (PubMed:30394754). NsrP can utilize at least three different xanthones as its substrates to perform the dimerization reaction (PubMed:30394754).
  Evidence for the pathway: experimental (PMID:32105084)
Member: Anthrone oxygenase nsrD, gene nsrD, UniProt A0A2I1C3V3, EC 1.10.3.-
  emodin anthrone + O2 => emodin + H2O + H(+) [RHEA:64268] PMID:32105084
  Location: Membrane; Multi-pass membrane protein
  Function: Anthrone oxygenase; part of the gene cluster that mediates the biosynthesis of the tetrahydroxanthone dimer neosartorin, which exhibits antibacterial activity (PubMed:30394754, PubMed:32105084, PubMed:33891392). The two different monomeric units appear to be synthesized by the same set of enzymes, among which the Baeyer-Villiger monooxygenase nsrF is the key enzyme for the divergence of the biosynthetic routes (PubMed:32105084). The pathway begins with the synthesis of atrochrysone thioester by the polyketide synthase nsrB (PubMed:32105084). The atrochrysone carboxyl ACP thioesterase nsrC then breaks the thioester bond and releases the atrochrysone carboxylic acid from AacuL (PubMed:32105084). Atrochrysone carboxylic acid is decarboxylated by the decarboxylase nsrE, and oxidized by the anthrone oxygenase nsrD to yield emodin (PubMed:32105084). Emodin is then reduced to emodin hydroquinone by the oxidoreductase nsrR (PubMed:32105084). A-ring reduction by the short chain dehydrogenase nsrJ, dehydration by the scytalone dehydratase-like protein nsrI and probable spontaneous re-oxidation, results in overall deoxygenation to chrysophanol (PubMed:32105084). The Baeyer-Villiger monooxygenase nsrF accepts chrysophanol as a substrate to insert one oxygen atom at two different positions to yield the precursors of both monomric units (PubMed:30394754, PubMed:32105084, PubMed:33891392). NsrF is promiscuous/flexible in interacting with the 2 (non methylated and methylated) aromatic rings of chrysophanol, thus diverging the biosynthetic pathway at this point (PubMed:30394754, PubMed:32105084, PubMed:33891392). After the hydrolysis of the lactones, methylesterification by the methyltransferase nsrG yields respectively moniliphenone and 2,2',6'-trihydroxy-4-methyl-6-methoxya-cyldiphenylmethanone (PubMed:30394754, PubMed:32105084). The next steps are the hydroxylation by the FAD-dependent monooxygenase nsrK, followed by isomerization by the monooxygenase nsrQ (PubMed:32105084). The short chain dehydrogenase/reductase nsrO then catalyzes the C-5 ketoreduction to give the xanthone skeleton of blennolide C and 5-acetylblennolide A (PubMed:32105084). The acetyltransferase nsrL has a strict substrate specificity and uses only blennolide A but not blennolide C to yield 5-acetylblennolide A as the single-acetylated product (PubMed:30394754). In the final step of the biosynthesis, the heterodimerization of the 2 xanthones, blennolide C and 5-acetylblennolide A, is catalyzed by the cytochrome P450 monooxygenase nsrP (PubMed:30394754). NsrP can utilize at least three different xanthones as its substrates to perform the dimerization reaction (PubMed:30394754).
  Evidence for the pathway: curator inference (PMID:30394754)
Member: Decarboxylase nsrE, gene nsrE, UniProt A0A2I1C3W7, EC 4.1.1.-
  (3R)-atrochrysone 2-carboxylate + H(+) => (3R)-atrochrysone + CO2 [RHEA:64264] PMID:32105084
  Evidence for the pathway: experimental (PMID:32105084)
Member: Baeyer-Villiger monooxygenase nsrF, gene nsrF, UniProt A0A2I1C3U2, EC 1.-.-.-
  Function: Baeyer-Villiger monooxygenase; part of the gene cluster that mediates the biosynthesis of the tetrahydroxanthone dimer neosartorin, which exhibits antibacterial activity (PubMed:30394754, PubMed:32105084, PubMed:33891392). The two different monomeric units appear to be synthesized by the same set of enzymes, among which the Baeyer-Villiger monooxygenase nsrF is the key enzyme for the divergence of the biosynthetic routes (PubMed:32105084). The pathway begins with the synthesis of atrochrysone thioester by the polyketide synthase nsrB (PubMed:32105084). The atrochrysone carboxyl ACP thioesterase nsrC then breaks the thioester bond and releases the atrochrysone carboxylic acid from AacuL (PubMed:32105084). Atrochrysone carboxylic acid is decarboxylated by the decarboxylase nsrE, and oxidized by the anthrone oxygenase nsrD to yield emodin (PubMed:32105084). Emodin is then reduced to emodin hydroquinone by the oxidoreductase nsrR (PubMed:32105084). A-ring reduction by the short chain dehydrogenase nsrJ, dehydration by the scytalone dehydratase-like protein nsrI and probable spontaneous re-oxidation, results in overall deoxygenation to chrysophanol (PubMed:32105084). The Baeyer-Villiger monooxygenase nsrF accepts chrysophanol as a substrate to insert one oxygen atom at two different positions to yield the precursors of both monomric units (PubMed:30394754, PubMed:32105084, PubMed:33891392). NsrF is promiscuous/flexible in interacting with the 2 (non methylated and methylated) aromatic rings of chrysophanol, thus diverging the biosynthetic pathway at this point (PubMed:30394754, PubMed:32105084, PubMed:33891392). After the hydrolysis of the lactones, methylesterification by the methyltransferase nsrG yields respectively moniliphenone and 2,2',6'-trihydroxy-4-methyl-6-methoxya-cyldiphenylmethanone (PubMed:30394754, PubMed:32105084). The next steps are the hydroxylation by the FAD-dependent monooxygenase nsrK, followed by isomerization by the monooxygenase nsrQ (PubMed:32105084). The short chain dehydrogenase/reductase nsrO then catalyzes the C-5 ketoreduction to give the xanthone skeleton of blennolide C and 5-acetylblennolide A (PubMed:32105084). The acetyltransferase nsrL has a strict substrate specificity and uses only blennolide A but not blennolide C to yield 5-acetylblennolide A as the single-acetylated product (PubMed:30394754). In the final step of the biosynthesis, the heterodimerization of the 2 xanthones, blennolide C and 5-acetylblennolide A, is catalyzed by the cytochrome P450 monooxygenase nsrP (PubMed:30394754). NsrP can utilize at least three different xanthones as its substrates to perform the dimerization reaction (PubMed:30394754).
  Evidence for the pathway: experimental (PMID:30394754, PMID:33891392)
Member: Methyltransferase nsrG, gene nsrG, UniProt A0A2I1C3X9, EC 2.1.1.-
  Function: Methyltransferase; part of the gene cluster that mediates the biosynthesis of the tetrahydroxanthone dimer neosartorin, which exhibits antibacterial activity (PubMed:30394754, PubMed:32105084, PubMed:33891392). The two different monomeric units appear to be synthesized by the same set of enzymes, among which the Baeyer-Villiger monooxygenase nsrF is the key enzyme for the divergence of the biosynthetic routes (PubMed:32105084). The pathway begins with the synthesis of atrochrysone thioester by the polyketide synthase nsrB (PubMed:32105084). The atrochrysone carboxyl ACP thioesterase nsrC then breaks the thioester bond and releases the atrochrysone carboxylic acid from AacuL (PubMed:32105084). Atrochrysone carboxylic acid is decarboxylated by the decarboxylase nsrE, and oxidized by the anthrone oxygenase nsrD to yield emodin (PubMed:32105084). Emodin is then reduced to emodin hydroquinone by the oxidoreductase nsrR (PubMed:32105084). A-ring reduction by the short chain dehydrogenase nsrJ, dehydration by the scytalone dehydratase-like protein nsrI and probable spontaneous re-oxidation, results in overall deoxygenation to chrysophanol (PubMed:32105084). The Baeyer-Villiger monooxygenase nsrF accepts chrysophanol as a substrate to insert one oxygen atom at two different positions to yield the precursors of both monomric units (PubMed:30394754, PubMed:32105084, PubMed:33891392). NsrF is promiscuous/flexible in interacting with the 2 (non methylated and methylated) aromatic rings of chrysophanol, thus diverging the biosynthetic pathway at this point (PubMed:30394754, PubMed:32105084, PubMed:33891392). After the hydrolysis of the lactones, methylesterification by the methyltransferase nsrG yields respectively moniliphenone and 2,2',6'-trihydroxy-4-methyl-6-methoxya-cyldiphenylmethanone (PubMed:30394754, PubMed:32105084). The next steps are the hydroxylation by the FAD-dependent monooxygenase nsrK, followed by isomerization by the monooxygenase nsrQ (PubMed:32105084). The short chain dehydrogenase/reductase nsrO then catalyzes the C-5 ketoreduction to give the xanthone skeleton of blennolide C and 5-acetylblennolide A (PubMed:32105084). The acetyltransferase nsrL has a strict substrate specificity and uses only blennolide A but not blennolide C to yield 5-acetylblennolide A as the single-acetylated product (PubMed:30394754). In the final step of the biosynthesis, the heterodimerization of the 2 xanthones, blennolide C and 5-acetylblennolide A, is catalyzed by the cytochrome P450 monooxygenase nsrP (PubMed:30394754). NsrP can utilize at least three different xanthones as its substrates to perform the dimerization reaction (PubMed:30394754).
  Evidence for the pathway: experimental (PMID:30394754, PMID:32105084, PMID:33891392)
Member: Scytalone dehydratase-like protein nsrI, gene nsrI, UniProt A0A2I1C3Z1, EC 4.2.1.-
  Function: Scytalone dehydratase-like protein; part of the gene cluster that mediates the biosynthesis of the tetrahydroxanthone dimer neosartorin, which exhibits antibacterial activity (PubMed:30394754, PubMed:32105084, PubMed:33891392). The two different monomeric units appear to be synthesized by the same set of enzymes, among which the Baeyer-Villiger monooxygenase nsrF is the key enzyme for the divergence of the biosynthetic routes (PubMed:32105084). The pathway begins with the synthesis of atrochrysone thioester by the polyketide synthase nsrB (PubMed:32105084). The atrochrysone carboxyl ACP thioesterase nsrC then breaks the thioester bond and releases the atrochrysone carboxylic acid from AacuL (PubMed:32105084). Atrochrysone carboxylic acid is decarboxylated by the decarboxylase nsrE, and oxidized by the anthrone oxygenase nsrD to yield emodin (PubMed:32105084). Emodin is then reduced to emodin hydroquinone by the oxidoreductase nsrR (PubMed:32105084). A-ring reduction by the short chain dehydrogenase nsrJ, dehydration by the scytalone dehydratase-like protein nsrI and probable spontaneous re-oxidation, results in overall deoxygenation to chrysophanol (PubMed:32105084). The Baeyer-Villiger monooxygenase nsrF accepts chrysophanol as a substrate to insert one oxygen atom at two different positions to yield the precursors of both monomric units (PubMed:30394754, PubMed:32105084, PubMed:33891392). NsrF is promiscuous/flexible in interacting with the 2 (non methylated and methylated) aromatic rings of chrysophanol, thus diverging the biosynthetic pathway at this point (PubMed:30394754, PubMed:32105084, PubMed:33891392). After the hydrolysis of the lactones, methylesterification by the methyltransferase nsrG yields respectively moniliphenone and 2,2',6'-trihydroxy-4-methyl-6-methoxya-cyldiphenylmethanone (PubMed:30394754, PubMed:32105084). The next steps are the hydroxylation by the FAD-dependent monooxygenase nsrK, followed by isomerization by the monooxygenase nsrQ (PubMed:32105084). The short chain dehydrogenase/reductase nsrO then catalyzes the C-5 ketoreduction to give the xanthone skeleton of blennolide C and 5-acetylblennolide A (PubMed:32105084). The acetyltransferase nsrL has a strict substrate specificity and uses only blennolide A but not blennolide C to yield 5-acetylblennolide A as the single-acetylated product (PubMed:30394754). In the final step of the biosynthesis, the heterodimerization of the 2 xanthones, blennolide C and 5-acetylblennolide A, is catalyzed by the cytochrome P450 monooxygenase nsrP (PubMed:30394754). NsrP can utilize at least three different xanthones as its substrates to perform the dimerization reaction (PubMed:30394754).
  Evidence for the pathway: experimental (PMID:32105084)
Member: Short chain dehydrogenase/reductase nsrJ, gene nsrJ, UniProt A0A2I1C3T5, EC 1.3.1.-
  Function: Short chain dehydrogenase/reductase; part of the gene cluster that mediates the biosynthesis of the tetrahydroxanthone dimer neosartorin, which exhibits antibacterial activity (PubMed:30394754, PubMed:32105084, PubMed:33891392). The two different monomeric units appear to be synthesized by the same set of enzymes, among which the Baeyer-Villiger monooxygenase nsrF is the key enzyme for the divergence of the biosynthetic routes (PubMed:32105084). The pathway begins with the synthesis of atrochrysone thioester by the polyketide synthase nsrB (PubMed:32105084). The atrochrysone carboxyl ACP thioesterase nsrC then breaks the thioester bond and releases the atrochrysone carboxylic acid from AacuL (PubMed:32105084). Atrochrysone carboxylic acid is decarboxylated by the decarboxylase nsrE, and oxidized by the anthrone oxygenase nsrD to yield emodin (PubMed:32105084). Emodin is then reduced to emodin hydroquinone by the oxidoreductase nsrR (PubMed:32105084). A-ring reduction by the short chain dehydrogenase nsrJ, dehydration by the scytalone dehydratase-like protein nsrI and probable spontaneous re-oxidation, results in overall deoxygenation to chrysophanol (PubMed:32105084). The Baeyer-Villiger monooxygenase nsrF accepts chrysophanol as a substrate to insert one oxygen atom at two different positions to yield the precursors of both monomric units (PubMed:30394754, PubMed:32105084, PubMed:33891392). NsrF is promiscuous/flexible in interacting with the 2 (non methylated and methylated) aromatic rings of chrysophanol, thus diverging the biosynthetic pathway at this point (PubMed:30394754, PubMed:32105084, PubMed:33891392). After the hydrolysis of the lactones, methylesterification by the methyltransferase nsrG yields respectively moniliphenone and 2,2',6'-trihydroxy-4-methyl-6-methoxya-cyldiphenylmethanone (PubMed:30394754, PubMed:32105084). The next steps are the hydroxylation by the FAD-dependent monooxygenase nsrK, followed by isomerization by the monooxygenase nsrQ (PubMed:32105084). The short chain dehydrogenase/reductase nsrO then catalyzes the C-5 ketoreduction to give the xanthone skeleton of blennolide C and 5-acetylblennolide A (PubMed:32105084). The acetyltransferase nsrL has a strict substrate specificity and uses only blennolide A but not blennolide C to yield 5-acetylblennolide A as the single-acetylated product (PubMed:30394754). In the final step of the biosynthesis, the heterodimerization of the 2 xanthones, blennolide C and 5-acetylblennolide A, is catalyzed by the cytochrome P450 monooxygenase nsrP (PubMed:30394754). NsrP can utilize at least three different xanthones as its substrates to perform the dimerization reaction (PubMed:30394754).
  Evidence for the pathway: experimental (PMID:32105084)
Member: FAD-dependent monooxygenase nsrK, gene nsrK, UniProt A0A2I1C3T9, EC 1.-.-.-
  Cofactors: FAD
  Function: FAD-dependent monooxygenase; part of the gene cluster that mediates the biosynthesis of the tetrahydroxanthone dimer neosartorin, which exhibits antibacterial activity (PubMed:30394754, PubMed:32105084, PubMed:33891392). The two different monomeric units appear to be synthesized by the same set of enzymes, among which the Baeyer-Villiger monooxygenase nsrF is the key enzyme for the divergence of the biosynthetic routes (PubMed:32105084). The pathway begins with the synthesis of atrochrysone thioester by the polyketide synthase nsrB (PubMed:32105084). The atrochrysone carboxyl ACP thioesterase nsrC then breaks the thioester bond and releases the atrochrysone carboxylic acid from AacuL (PubMed:32105084). Atrochrysone carboxylic acid is decarboxylated by the decarboxylase nsrE, and oxidized by the anthrone oxygenase nsrD to yield emodin (PubMed:32105084). Emodin is then reduced to emodin hydroquinone by the oxidoreductase nsrR (PubMed:32105084). A-ring reduction by the short chain dehydrogenase nsrJ, dehydration by the scytalone dehydratase-like protein nsrI and probable spontaneous re-oxidation, results in overall deoxygenation to chrysophanol (PubMed:32105084). The Baeyer-Villiger monooxygenase nsrF accepts chrysophanol as a substrate to insert one oxygen atom at two different positions to yield the precursors of both monomric units (PubMed:30394754, PubMed:32105084, PubMed:33891392). NsrF is promiscuous/flexible in interacting with the 2 (non methylated and methylated) aromatic rings of chrysophanol, thus diverging the biosynthetic pathway at this point (PubMed:30394754, PubMed:32105084, PubMed:33891392). After the hydrolysis of the lactones, methylesterification by the methyltransferase nsrG yields respectively moniliphenone and 2,2',6'-trihydroxy-4-methyl-6-methoxya-cyldiphenylmethanone (PubMed:30394754, PubMed:32105084). The next steps are the hydroxylation by the FAD-dependent monooxygenase nsrK, followed by isomerization by the monooxygenase nsrQ (PubMed:32105084). The short chain dehydrogenase/reductase nsrO then catalyzes the C-5 ketoreduction to give the xanthone skeleton of blennolide C and 5-acetylblennolide A (PubMed:32105084). The acetyltransferase nsrL has a strict substrate specificity and uses only blennolide A but not blennolide C to yield 5-acetylblennolide A as the single-acetylated product (PubMed:30394754). In the final step of the biosynthesis, the heterodimerization of the 2 xanthones, blennolide C and 5-acetylblennolide A, is catalyzed by the cytochrome P450 monooxygenase nsrP (PubMed:30394754). NsrP can utilize at least three different xanthones as its substrates to perform the dimerization reaction (PubMed:30394754).
  Evidence for the pathway: experimental (PMID:30394754, PMID:32105084, PMID:33891392)
Member: Short chain dehydrogenase/reductase nsrO, gene nsrO, UniProt A0A2I1C3V7, EC 1.1.1.-
  Function: Short chain dehydrogenase/reductase; part of the gene cluster that mediates the biosynthesis of the tetrahydroxanthone dimer neosartorin, which exhibits antibacterial activity (PubMed:30394754, PubMed:32105084, PubMed:33891392). The two different monomeric units appear to be synthesized by the same set of enzymes, among which the Baeyer-Villiger monooxygenase nsrF is the key enzyme for the divergence of the biosynthetic routes (PubMed:32105084). The pathway begins with the synthesis of atrochrysone thioester by the polyketide synthase nsrB (PubMed:32105084). The atrochrysone carboxyl ACP thioesterase nsrC then breaks the thioester bond and releases the atrochrysone carboxylic acid from AacuL (PubMed:32105084). Atrochrysone carboxylic acid is decarboxylated by the decarboxylase nsrE, and oxidized by the anthrone oxygenase nsrD to yield emodin (PubMed:32105084). Emodin is then reduced to emodin hydroquinone by the oxidoreductase nsrR (PubMed:32105084). A-ring reduction by the short chain dehydrogenase nsrJ, dehydration by the scytalone dehydratase-like protein nsrI and probable spontaneous re-oxidation, results in overall deoxygenation to chrysophanol (PubMed:32105084). The Baeyer-Villiger monooxygenase nsrF accepts chrysophanol as a substrate to insert one oxygen atom at two different positions to yield the precursors of both monomric units (PubMed:30394754, PubMed:32105084, PubMed:33891392). NsrF is promiscuous/flexible in interacting with the 2 (non methylated and methylated) aromatic rings of chrysophanol, thus diverging the biosynthetic pathway at this point (PubMed:30394754, PubMed:32105084, PubMed:33891392). After the hydrolysis of the lactones, methylesterification by the methyltransferase nsrG yields respectively moniliphenone and 2,2',6'-trihydroxy-4-methyl-6-methoxya-cyldiphenylmethanone (PubMed:30394754, PubMed:32105084). The next steps are the hydroxylation by the FAD-dependent monooxygenase nsrK, followed by isomerization by the monooxygenase nsrQ (PubMed:32105084). The short chain dehydrogenase/reductase nsrO then catalyzes the C-5 ketoreduction to give the xanthone skeleton of blennolide C and 5-acetylblennolide A (PubMed:32105084). The acetyltransferase nsrL has a strict substrate specificity and uses only blennolide A but not blennolide C to yield 5-acetylblennolide A as the single-acetylated product (PubMed:30394754). In the final step of the biosynthesis, the heterodimerization of the 2 xanthones, blennolide C and 5-acetylblennolide A, is catalyzed by the cytochrome P450 monooxygenase nsrP (PubMed:30394754). NsrP can utilize at least three different xanthones as its substrates to perform the dimerization reaction (PubMed:30394754).
  Evidence for the pathway: experimental (PMID:30394754)
Member: Cytochrome P450 monooxygenase nsrP, gene nsrP, UniProt A0A2I1C3T4, EC 1.14.13.-
  Cofactors: heme
  Location: Membrane; Single-pass membrane protein
  Function: Cytochrome P450 monooxygenase; part of the gene cluster that mediates the biosynthesis of the tetrahydroxanthone dimer neosartorin, which exhibits antibacterial activity (PubMed:30394754, PubMed:32105084, PubMed:33891392). The two different monomeric units appear to be synthesized by the same set of enzymes, among which the Baeyer-Villiger monooxygenase nsrF is the key enzyme for the divergence of the biosynthetic routes (PubMed:32105084). The pathway begins with the synthesis of atrochrysone thioester by the polyketide synthase nsrB (PubMed:32105084). The atrochrysone carboxyl ACP thioesterase nsrC then breaks the thioester bond and releases the atrochrysone carboxylic acid from AacuL (PubMed:32105084). Atrochrysone carboxylic acid is decarboxylated by the decarboxylase nsrE, and oxidized by the anthrone oxygenase nsrD to yield emodin (PubMed:32105084). Emodin is then reduced to emodin hydroquinone by the oxidoreductase nsrR (PubMed:32105084). A-ring reduction by the short chain dehydrogenase nsrJ, dehydration by the scytalone dehydratase-like protein nsrI and probable spontaneous re-oxidation, results in overall deoxygenation to chrysophanol (PubMed:32105084). The Baeyer-Villiger monooxygenase nsrF accepts chrysophanol as a substrate to insert one oxygen atom at two different positions to yield the precursors of both monomric units (PubMed:30394754, PubMed:32105084, PubMed:33891392). NsrF is promiscuous/flexible in interacting with the 2 (non methylated and methylated) aromatic rings of chrysophanol, thus diverging the biosynthetic pathway at this point (PubMed:30394754, PubMed:32105084, PubMed:33891392). After the hydrolysis of the lactones, methylesterification by the methyltransferase nsrG yields respectively moniliphenone and 2,2',6'-trihydroxy-4-methyl-6-methoxya-cyldiphenylmethanone (PubMed:30394754, PubMed:32105084). The next steps are the hydroxylation by the FAD-dependent monooxygenase nsrK, followed by isomerization by the monooxygenase nsrQ (PubMed:32105084). The short chain dehydrogenase/reductase nsrO then catalyzes the C-5 ketoreduction to give the xanthone skeleton of blennolide C and 5-acetylblennolide A (PubMed:32105084). The acetyltransferase nsrL has a strict substrate specificity and uses only blennolide A but not blennolide C to yield 5-acetylblennolide A as the single-acetylated product (PubMed:30394754). In the final step of the biosynthesis, the heterodimerization of the 2 xanthones, blennolide C and 5-acetylblennolide A, is catalyzed by the cytochrome P450 monooxygenase nsrP (PubMed:30394754). NsrP can utilize at least three different xanthones as its substrates to perform the dimerization reaction (PubMed:30394754).
  Evidence for the pathway: experimental (PMID:30394754)
Member: Monooxygenase nsrQ, gene nsrQ, UniProt A0A2I1C3W8, EC 1.-.-.-
  Function: Monooxygenase; part of the gene cluster that mediates the biosynthesis of the tetrahydroxanthone dimer neosartorin, which exhibits antibacterial activity (PubMed:30394754, PubMed:32105084, PubMed:33891392). The two different monomeric units appear to be synthesized by the same set of enzymes, among which the Baeyer-Villiger monooxygenase nsrF is the key enzyme for the divergence of the biosynthetic routes (PubMed:32105084). The pathway begins with the synthesis of atrochrysone thioester by the polyketide synthase nsrB (PubMed:32105084). The atrochrysone carboxyl ACP thioesterase nsrC then breaks the thioester bond and releases the atrochrysone carboxylic acid from AacuL (PubMed:32105084). Atrochrysone carboxylic acid is decarboxylated by the decarboxylase nsrE, and oxidized by the anthrone oxygenase nsrD to yield emodin (PubMed:32105084). Emodin is then reduced to emodin hydroquinone by the oxidoreductase nsrR (PubMed:32105084). A-ring reduction by the short chain dehydrogenase nsrJ, dehydration by the scytalone dehydratase-like protein nsrI and probable spontaneous re-oxidation, results in overall deoxygenation to chrysophanol (PubMed:32105084). The Baeyer-Villiger monooxygenase nsrF accepts chrysophanol as a substrate to insert one oxygen atom at two different positions to yield the precursors of both monomric units (PubMed:30394754, PubMed:32105084, PubMed:33891392). NsrF is promiscuous/flexible in interacting with the 2 (non methylated and methylated) aromatic rings of chrysophanol, thus diverging the biosynthetic pathway at this point (PubMed:30394754, PubMed:32105084, PubMed:33891392). After the hydrolysis of the lactones, methylesterification by the methyltransferase nsrG yields respectively moniliphenone and 2,2',6'-trihydroxy-4-methyl-6-methoxya-cyldiphenylmethanone (PubMed:30394754, PubMed:32105084). The next steps are the hydroxylation by the FAD-dependent monooxygenase nsrK, followed by isomerization by the monooxygenase nsrQ (PubMed:32105084). The short chain dehydrogenase/reductase nsrO then catalyzes the C-5 ketoreduction to give the xanthone skeleton of blennolide C and 5-acetylblennolide A (PubMed:32105084). The acetyltransferase nsrL has a strict substrate specificity and uses only blennolide A but not blennolide C to yield 5-acetylblennolide A as the single-acetylated product (PubMed:30394754). In the final step of the biosynthesis, the heterodimerization of the 2 xanthones, blennolide C and 5-acetylblennolide A, is catalyzed by the cytochrome P450 monooxygenase nsrP (PubMed:30394754). NsrP can utilize at least three different xanthones as its substrates to perform the dimerization reaction (PubMed:30394754).
  Evidence for the pathway: experimental (PMID:33891392)
Member: Oxidoreductase nsrR, gene nsrR, UniProt A0A2I1C3T1, EC 1.-.-.-
  Function: Oxidoreductase; part of the gene cluster that mediates the biosynthesis of the tetrahydroxanthone dimer neosartorin, which exhibits antibacterial activity (PubMed:30394754, PubMed:32105084, PubMed:33891392). The two different monomeric units appear to be synthesized by the same set of enzymes, among which the Baeyer-Villiger monooxygenase nsrF is the key enzyme for the divergence of the biosynthetic routes (PubMed:32105084). The pathway begins with the synthesis of atrochrysone thioester by the polyketide synthase nsrB (PubMed:32105084). The atrochrysone carboxyl ACP thioesterase nsrC then breaks the thioester bond and releases the atrochrysone carboxylic acid from AacuL (PubMed:32105084). Atrochrysone carboxylic acid is decarboxylated by the decarboxylase nsrE, and oxidized by the anthrone oxygenase nsrD to yield emodin (PubMed:32105084). Emodin is then reduced to emodin hydroquinone by the oxidoreductase nsrR (PubMed:32105084). A-ring reduction by the short chain dehydrogenase nsrJ, dehydration by the scytalone dehydratase-like protein nsrI and probable spontaneous re-oxidation, results in overall deoxygenation to chrysophanol (PubMed:32105084). The Baeyer-Villiger monooxygenase nsrF accepts chrysophanol as a substrate to insert one oxygen atom at two different positions to yield the precursors of both monomric units (PubMed:30394754, PubMed:32105084, PubMed:33891392). NsrF is promiscuous/flexible in interacting with the 2 (non methylated and methylated) aromatic rings of chrysophanol, thus diverging the biosynthetic pathway at this point (PubMed:30394754, PubMed:32105084, PubMed:33891392). After the hydrolysis of the lactones, methylesterification by the methyltransferase nsrG yields respectively moniliphenone and 2,2',6'-trihydroxy-4-methyl-6-methoxya-cyldiphenylmethanone (PubMed:30394754, PubMed:32105084). The next steps are the hydroxylation by the FAD-dependent monooxygenase nsrK, followed by isomerization by the monooxygenase nsrQ (PubMed:32105084). The short chain dehydrogenase/reductase nsrO then catalyzes the C-5 ketoreduction to give the xanthone skeleton of blennolide C and 5-acetylblennolide A (PubMed:32105084). The acetyltransferase nsrL has a strict substrate specificity and uses only blennolide A but not blennolide C to yield 5-acetylblennolide A as the single-acetylated product (PubMed:30394754). In the final step of the biosynthesis, the heterodimerization of the 2 xanthones, blennolide C and 5-acetylblennolide A, is catalyzed by the cytochrome P450 monooxygenase nsrP (PubMed:30394754). NsrP can utilize at least three different xanthones as its substrates to perform the dimerization reaction (PubMed:30394754).
  Evidence for the pathway: experimental (PMID:32105084)
Member: Monooxygenase nsrS, gene nsrS, UniProt A0A2I1C3Y3, EC 1.-.-.-
  Function: Monooxygenase; part of the gene cluster that mediates the biosynthesis of the tetrahydroxanthone dimer neosartorin, which exhibits antibacterial activity (PubMed:30394754, PubMed:32105084, PubMed:33891392). The two different monomeric units appear to be synthesized by the same set of enzymes, among which the Baeyer-Villiger monooxygenase nsrF is the key enzyme for the divergence of the biosynthetic routes (PubMed:32105084). The pathway begins with the synthesis of atrochrysone thioester by the polyketide synthase nsrB (PubMed:32105084). The atrochrysone carboxyl ACP thioesterase nsrC then breaks the thioester bond and releases the atrochrysone carboxylic acid from AacuL (PubMed:32105084). Atrochrysone carboxylic acid is decarboxylated by the decarboxylase nsrE, and oxidized by the anthrone oxygenase nsrD to yield emodin (PubMed:32105084). Emodin is then reduced to emodin hydroquinone by the oxidoreductase nsrR (PubMed:32105084). A-ring reduction by the short chain dehydrogenase nsrJ, dehydration by the scytalone dehydratase-like protein nsrI and probable spontaneous re-oxidation, results in overall deoxygenation to chrysophanol (PubMed:32105084). The Baeyer-Villiger monooxygenase nsrF accepts chrysophanol as a substrate to insert one oxygen atom at two different positions to yield the precursors of both monomric units (PubMed:30394754, PubMed:32105084, PubMed:33891392). NsrF is promiscuous/flexible in interacting with the 2 (non methylated and methylated) aromatic rings of chrysophanol, thus diverging the biosynthetic pathway at this point (PubMed:30394754, PubMed:32105084, PubMed:33891392). After the hydrolysis of the lactones, methylesterification by the methyltransferase nsrG yields respectively moniliphenone and 2,2',6'-trihydroxy-4-methyl-6-methoxya-cyldiphenylmethanone (PubMed:30394754, PubMed:32105084). The next steps are the hydroxylation by the FAD-dependent monooxygenase nsrK, followed by isomerization by the monooxygenase nsrQ (PubMed:32105084). The short chain dehydrogenase/reductase nsrO then catalyzes the C-5 ketoreduction to give the xanthone skeleton of blennolide C and 5-acetylblennolide A (PubMed:32105084). The acetyltransferase nsrL has a strict substrate specificity and uses only blennolide A but not blennolide C to yield 5-acetylblennolide A as the single-acetylated product (PubMed:30394754). In the final step of the biosynthesis, the heterodimerization of the 2 xanthones, blennolide C and 5-acetylblennolide A, is catalyzed by the cytochrome P450 monooxygenase nsrP (PubMed:30394754). NsrP can utilize at least three different xanthones as its substrates to perform the dimerization reaction (PubMed:30394754).
  Evidence for the pathway: curator inference (PMID:30394754)

Pathway: Secondary metabolite biosynthesis in Aspergillus novofumigatus (strain IBT 16806).
